# Zur regulon

Organism: Ralstonia eutropha H16
Source: RegPrecise 3
Regulator type: Transcription factor
Size: 9 genes in 3 operons
Method: comparative genomics reconstruction; positions are relative to the first gene's start codon

Regulated operons:
Operon h16_B2121-omr3-h16_B2119-h16_B2118-h16_B2117
  Site: CAATTGCAATTGAGTTGCGTTAA at -58 (score 5.5)
  h16_B2121 (H16_B2121): hypothetical protein
  omr3 (H16_B2120): predicted zinc-related TonB-dependent outer membrane transporter
  h16_B2119 (H16_B2119): ABC-type transporter, ATPase component
  h16_B2118 (H16_B2118): hypothetical membrane spanning protein
  h16_B2117 (H16_B2117): ABC-type transporter, permease component
Operon yciC-h16_A0192-omr
  Site: AATTCGCAACCTTGTTGCAACAA at -75 (score 6)
  yciC (H16_A0193): Putative zinc chaperone, COG0523 family
  h16_A0192 (H16_A0192): hypothetical transmembrane protein
  omr (H16_A0191): predicted zinc-related TonB-dependent outer membrane transporter
Operon zip
  Site: TTATTGCAACATTGTTGCGTTAG at -35 (score 6.4)
  zip (H16_A2738): Zinc transporter, ZIP family

Biological process: Zinc homeostasis
Effector: Zinc ion, (Zn2+)
Regulator family: FUR
Regulator locus tag: h16_A0196
Regulog: Zur - Ralstonia
